# fabp10a, fatty acid binding protein 10a, liver basic (Danio rerio)

Lipid-related gene in the LIPID MAPS Proteome Database (LMP011518). Gene ID 171481. UniProt Q9I8L5.

Synonyms: Lfabp; L-FABP; fabp10; Lb-FABP; z-L-BABP; Zf-FABP10; zgc:92741; zgc:103719
GO function: lipid binding (IEA); transporter activity (IEA)
Domains: Calycin; Calycin-like; Cytosolic fatty-acid binding